A compound

## Properties
Formula: C4H9NO2
Exact mass: 103.0633
Mol weight: 103.12

## Classification
Lipids > FA  Fatty acyls > FA01 Fatty Acids and Conjugates > FA0110 Amino fatty acids

Name of this compound: 2-Amino-2-methylpropanoate
KEGG compound C03665
Also called: 2-Aminoisobutyric acid

## Cross-references
CAS: 62-57-7
PubChem: 6443
ChEBI: 27971
LIPIDMAPS: LMFA01100053
PDB-CCD: AIB[PDBj]
J-GLOBAL: J38.908K
